MNXR129347: 2-oxoaldehyde dehydrogenase (NAD(+))

Reaction: NADH (MNXM10) + 2 H(+) (MNXM1) + 3-hydroxypyruvate (MNXM392) = hydroxypyruvaldehyde (MNXM18605) + NAD(+) (MNXM8) + H2O (WATER)
Mass and charge balanced.
Compounds:
- NADH (MNXM10; chebi:57945), C21H27N7O14P2, charge -2, SMILES NC(=O)C1=CN([C@@H]2O[C@H](COP(=O)([O-])OP(=O)([O-])OC[C@H]3O[C@@H](N4C=NC5=C4N=CN=C5N)[C@H](O)[C@@H]3O)[C@@H](O)[C@H]2O)C=CC1
- H(+) (MNXM1; mnx:PROTON), H, charge 1, SMILES [H+]
- 3-hydroxypyruvate (MNXM392; chebi:17180), C3H3O4, charge -1, SMILES O=C([O-])C(=O)CO
- hydroxypyruvaldehyde (MNXM18605; chebi:46660), C3H4O3, charge 0, SMILES O=CC(=O)CO
- NAD(+) (MNXM8; chebi:57540), C21H26N7O14P2, charge -1, SMILES NC(=O)C1=CC=C[N+]([C@@H]2O[C@H](COP(=O)([O-])OP(=O)([O-])OC[C@H]3O[C@@H](N4C=NC5=C4N=CN=C5N)[C@H](O)[C@@H]3O)[C@@H](O)[C@H]2O)=C1
- H2O (WATER; mnx:WATER), H2O, charge 0, SMILES [H]O[H]
EC numbers: 1.2.1.23 (2-oxoaldehyde dehydrogenase (NAD(+)))

The same reaction in each source database:
- SABIO-RK 10001: NAD+ + H2O + Hydroxypyruvaldehyde = NADH + H+ + 3-Hydroxypyruvate
